KIAA1467: innate immunity interactions
Curated in InnateDB. Organism: Homo sapiens.

ZACN interacts with KIAA1467 (physical association). anti bait coimmunoprecipitation, epithelial cell, embryonic kidney cell line, PMID 26186194